aureothin biosynthesis

Organisms with evidence: Streptomyces orinoci, Streptomyces thioluteus
Source: MetaCyc
The source copy stores no step order; order and directions below are inferred from shared metabolites.

Identifier: PWY-8033
Pathway class: Antibiotic Biosynthesis
Expected taxonomic range: Bacteria
Key reactions: aureothin polyketide synthase complex

Reaction steps:
1. 4-aminobenzoate + 2 oxygen + a reduced unknown electron carrier => 4-nitrobenzoate + 2 H2O + an oxidized unknown electron carrier (EC 1.14.99.68; RXN-20202)
   enzyme: 4-aminobenzoate N-oxygenase [Streptomyces orinoci], encoded by norF (B4ER90)
   enzyme: 4-aminobenzoate N-oxygenase [Streptomyces thioluteus], encoded by aurF (Q70KH9); cofactors: binuclear non-heme iron cluster
2. 4-nitrobenzoate + coenzyme A + ATP => 4-nitrobenzoyl-CoA + AMP + diphosphate (EC 6.2.1.M32; RXN-20207)
   enzyme: 4-nitrobenzoate--CoA ligase [Streptomyces thioluteus], encoded by aurE (Q70KI0)
   enzyme: 4-nitrobenzoate–CoA ligase [Streptomyces orinoci], encoded by norE (B4ER89)
3. a holo-[aureothin polyketide synthase] + 4-nitrobenzoyl-CoA + malonyl-CoA + 4 (S)-methylmalonyl-CoA + 4 NADPH + 9 H+ => (8E,10E)-2,4,8,10-tetramethyl-11-(4-nitrophenyl)-3,5-dioxoundeca-8,10-dienoyl-[aureothin polyketide synthase] + 5 CO2 + 6 coenzyme A + 4 NADP+ + 3 H2O (RXN-20206)
   enzyme: aureothin polyketide synthase complex [Streptomyces thioluteus], encoded by aurC (Q70KH4), aurB (Q70KH5), aurA (Q70KH8)
   follows step 4
4. (8E,10E)-2,4,8,10-tetramethyl-11-(4-nitrophenyl)-3,5-dioxoundeca-8,10-dienoyl-[aureothin polyketide synthase] => demethylluteothin + a holo-[aureothin polyketide synthase] (RXN-20208)
   enzyme: aureothin polyketide synthase complex [Streptomyces thioluteus], encoded by aurC (Q70KH4), aurB (Q70KH5), aurA (Q70KH8)
5. S-adenosyl-L-methionine + demethylluteothin => S-adenosyl-L-homocysteine + luteothin + H+ (EC 2.1.1.353; RXN-20209)
   enzyme: demethylluteothin O-methyltransferase [Streptomyces thioluteus], encoded by aurI (Q70KH3)
6. luteothin + 2 oxygen + 4 reduced ferredoxin [iron-sulfur] cluster + 4 H+ => aureothin + 3 H2O + 4 oxidized ferredoxin [iron-sulfur] cluster (EC 1.14.15.37; RXN-20210)
   enzyme: deoxyaureothin monooxygenase [Streptomyces thioluteus], encoded by aurH (Q70KH6)
7. reaction without a stored equation (RXN-23592)

Genes (9): norF, aurF, aurE, norE, aurC, aurB, aurA, aurI, aurH
